MNXR135449: reaction in the MetaNetX namespace

Reaction: Protein asparagine (MNXM145923) = C80 dolichol diphosphate (MNXM726933)
Not balanced or not checked.
Compounds:
- Protein asparagine (MNXM145923; keggC:C03021), C5H7N3O3*2, charge 0, SMILES [*]NC(=O)[C@H](CC(N)=O)NC([*])=O
- C80 dolichol diphosphate (MNXM726933; metacycM:CPD-17851), C80H131O7P2, charge -3, SMILES CC(C)=CCC/C(C)=C/CC/C(C)=C/CC/C(C)=C\CC/C(C)=C\CC/C(C)=C\CC/C(C)=C\CC/C(C)=C\CC/C(C)=C\CC/C(C)=C\CC/C(C)=C\CC/C(C)=C\CC/C(C)=C\CC/C(C)=C\CC/C(C)=C\CCC(C)CCOP(=O)([O-])OP(=O)([O-])[O-]
EC numbers: 2.4.1.119 (Transferred entry: 2.4.99.18)

The same reaction in each source database:
- ModelSEED rxn07003: Protein asparagine = Dolichyl diphosphate
